trans-2,3-dihydro-3-hydroxyanthranilic acid (cpd17077) in ModelSEED biochemistry

formula C7H9NO3, charge 0; SMILES [NH3+][C@H]1C(C(=O)[O-])=CC=C[C@@H]1O; InChIKey XBTXTLKLSHACSS-WDSKDSINSA-N

Synonyms: (2S,3S)-2-amino-2,3-dihydro-3-hydroxybenzoic acid zwitterion; (5S,6S)-6-Amino-5-hydroxycyclohexane-1,3-diene-1-carboxyate; (5S,6S)-6-amino-5-hydroxycyclohexa-1,3-diene-1-carboxyate; (5S,6S)-6-amino-5-hydroxycyclohexa-1,3-diene-1-carboxylate; (5S,6S)-6-ammonio-5-hydroxycyclohexa-1,3-diene-1-carboxylate; 6-amino-5-hydroxycyclohexa-1,3-diene-1-carboxylate; DHHA; trans-2,3-Dihydro-3-hydroxyanthranilate

KEGG C19830; MetaCyc CPD-9518; ChEBI 60849

Formed in:
- H2O + 2-amino-2-deoxyisochorismic acid => Pyruvate + trans-2,3-dihydro-3-hydroxyanthranilic acid (rxn13823, EC 3.3.2.15)
Consumed in:
- 2 trans-2,3-dihydro-3-hydroxyanthranilic acid => 2 H2O + CO2 + 7 H+ + phenazine-1-carboxylic acid (rxn13885)
- trans-2,3-dihydro-3-hydroxyanthranilic acid <=> (1R,6S)-6-Amino-5-oxocyclohex-2-ene-1-carboxylate (rxn16553, EC 5.3.3.17)
- NAD + trans-2,3-dihydro-3-hydroxyanthranilic acid <=> NADH + 2 H+ + 3-Hydroxyanthranilate (rxn60291)